SynGO synapse annotation of Sh3gl3
Organism: Rattus norvegicus
Type: Gene Ontology causal activity model
Rationale: Fig.5: "Arc and Endophilin Associate with Endosomes in Neurons" - "When co-expressed, Arc and endophilin 3 co-localized in puncta along the length of dendrites (Figure 5A). Thus, Arc redistributes to endophilin puncta in neurons. In addition, internalized GluR1 co-localized with endophilin 3 puncta (Figure 5B), suggesting that these puncta are receptor trafficking vesicles. Arc-endophilin vesicles also co-localized with endocytosed transferrin (Figure 5C), further suggesting that these are trafficking endosomes.". Experimental description: - Species of neurons not stated in the paper, but traced back to PMID:861729: "Rat hippocampal neurons in dispersed cell culture"

Annotated activities:
1. activity of Sh3gl3 [PMID 17088211]
   occurs in: postsynaptic endosome (part of glutamatergic synapse (part of hippocampal formation)) [PMID 17088211]

Gene products: Sh3gl3